Pathway figure: Pathways for synthesis of dipalmitoylphosphatidylcholine (DPPC) by lung alveolar epithelial cells
Paper: Peroxiredoxin 6: A Bifunctional Enzyme with Glutathione Peroxidase and Phospholipase A2 Activities. Aron B. Fisher. Antioxid Redox Signal. 2011 Aug 1;15(3):831-844. PMC3125547, F9

Caption: Pathways for synthesis of dipalmitoylphosphatidylcholine (DPPC) by lung alveolar epithelial cells. The de novo pathway proceeds by the phosphorylation of choline (choline kinase [CK]) and then generation of cytidine 5-diphosphocholine (CDP-choline), which combines with 1,2-palmitoyl diacylglycerol phosphate (DP-DAGP) to form DPPC. The remodeling pathway requires a PLA2 acting on phosphatidylcholine (PC) to generate a lysoPC, which then forms DPPC by reacylation in the sn-2 position with palmitate. Prdx6 has been shown to be the major PLA2 involved in the remodeling pathway for surfactant biosynthesis in lung alveolar epithelial cells.
